Proposed pheromone biosynthetic pathway leading to the sex pheromone of E
Genes involved in sex pheromone biosynthesis of Ephestia cautella, an important food storage pest, are determined by transcriptome sequencing. Binu Antony, et al. BMC Genomics. 2015;16(1):532. PMC4506583, F3

Proposed pheromone biosynthetic pathway leading to the sex pheromone of E. cautella, (Z,E)-9,12-tetradecadienyl acetate

Possible Homo sapiens genes, matched automatically to the figure's text: ACACA, FAS, CD36, ACACB
